Transcription factor: SRF (serum response factor)
Species: Homo sapiens
Database: HTRIdb
Content: experimentally verified transcription factor binding to human genes, grouped by technique and paper

Chromatin Immunoprecipitation, PMID 18337547 (1):
- ACTA2 (actin alpha 2, smooth muscle)

Electrophoretic Mobility Shift Assay, PMID 15449318 (1):
EGR1

Electrophoretic Mobility Shift Assay, PMID 1902475 (1):
- FOS (Fos proto-oncogene, AP-1 transcription factor subunit)
